Organism: Homo sapiens

Ligands in cell-cell communication lists:
- SLIT2 (Slit homolog 2 protein): listed by Baccin 2019 (via LIANA), CellTalkDB, Cellinker (via LIANA), ConnectomeDB2025, EMBRACE (via LIANA), HPMR (via LIANA), LIANA consensus, LRdb, NicheNet v1, NicheNet v2, OmniPath ligrecextra, Ramilowski 2015, Raredon 2019, connectomeDB2020, iTALK; secreted ligand; literature supported; stimulation; SLIT; PMID 15894287, 12941633, 31217826
- FN1 (Fibronectin): listed by CellTalkDB, EMBRACE (via LIANA), LIANA consensus, LRdb, OmniPath ligrecextra, Ramilowski 2015, iTALK; putative; PMID 1972721
- ANXA2 (Annexin A2): listed by ConnectomeDB2025, ICELLNET v2, LIANA consensus, NicheNet v2, connectomeDB2020; plasma membrane; secreted ligand; PMID 29786451
- SLIT3 (Slit homolog 3 protein): listed by Cellinker (via LIANA), ConnectomeDB2025, LIANA consensus, NicheNet v2, connectomeDB2020; secreted ligand; PMID 19741192
- TARM1 (T-cell-interacting, activating receptor on myeloid cells protein 1): listed by Cellinker (via LIANA), NicheNet v2
- ROBO1 (Roundabout homolog 1): listed by NicheNet v1; predicted
- UNC5B (Netrin receptor UNC5B): listed by ConnectomeDB2025; PMID 21238923

Receptor: ROBO4
Protein name: Roundabout homolog 4